Reaction catalysed:
- tylactone + dTDP-alpha-D-mycaminose = 5-O-beta-D-mycaminosyltylactone + dTDP + H(+)
Rhea reactions: tylactone + dTDP-alpha-D-mycaminose = 5-O-beta-D-mycaminosyltylactone + dTDP + H(+) (RHEA:21468)
Pathways recorded on its proteins:
- Antibiotic biosynthesis; tylosin biosynthesis (1)

Swiss-Prot proteins (1 in 1 organisms):
- Streptomyces fradiae (Streptomyces roseoflavus): tylMII (P95747)

This is EC 2.4.1.316, tylactone mycaminosyltransferase.
Class: Transferases (EC 2.-.-.-) > Glycosyltransferases (EC 2.4.-.-) > Hexosyltransferases (EC 2.4.1.-)
Comments:
- The enzyme participates in the biosynthetic pathway of the macrolide antibiotic tylosin, which is produced by several species of Streptomyces bacteria.
